MNXR207190: reaction in the MetaNetX namespace

Reaction: L-citrulline [side 1] + Na(+) [side 2] + L-glutamine [side 2] = L-citrulline [side 2] + Na(+) [side 1] + L-glutamine [side 1]
Mass and charge balanced. Transport between compartments.
Compounds:
- L-citrulline (MNXM1582139; vmhM:citr_L), C6H13N3O3, charge 0, SMILES NC(=O)NCCC[C@H]([NH3+])C(=O)[O-]
- Na(+) (MNXM27; chebi:29101), Na, charge 1, SMILES [Na+]
- L-glutamine (MNXM37; chebi:58359), C5H10N2O3, charge 0, SMILES NC(=O)CC[C@H]([NH3+])C(=O)[O-]

The same reaction in each source database:
- VMH r1926: Sodium [extracellular] + L-glutamine [extracellular] + L-citrulline [cytosol] => Sodium [cytosol] + L-glutamine [cytosol] + L-citrulline [extracellular]
